Alzheimer disease-related disruption of tau degradation
Tau Clearance Mechanisms and Their Possible Role in the Pathogenesis of Alzheimer Disease. Adrianne S. Chesser, et al. Front Neurol. 2013;4:122. PMC3759803, F3

Alzheimer disease-related disruption of tau degradation. Impairment of protein degradation is a known component of both familial and sporadic AD. Familial AD-related mutations of PS1 are linked to impairment of lysosomal acidification and/or fusion to the autophagosome, while sporadic factors leading to similar impairments have not yet been elucidated. Impairment of the lysosome/autophagosome leads to accumulation of dysfunctional autophagic vacuoles (AVs), cytosolic p62, and aggregates of tau. Dysfunction of autophagy further inhibits the proteasome, possibly via accumulation of p62, which can be a chaperone for both systems. P62 is usually recycled via autophagy and accumulates in the cytosol when autophagy is impaired. Hypothetically, this allows p62 to compete with other proteasome chaperones thus inhibiting proteasomal degradation. Further, accumulation of aggregated proteins has also been shown to inhibit the proteasome. Taken together, this could lead to accumulation of soluble tau, and thus more proteolytic processing and further aggregate. Hence, a vicious cycle of degradative pathway impairment and tau accumulation/aggregation may contribute to the neurodegenerative processes in AD.
